Pathway figure: Roles of LncRNAs in the malignant transformation of breast CSCs
Paper: Uncovering the roles of long non-coding RNAs in cancer stem cells. Xiaoxing Huang, et al. J Hematol Oncol. 2017;10:62. PMC5331729, Fig. 4
Candidate Homo sapiens genes, from OCR of the figure and alias matching: HOTAIR, HOXD10, SETDB1, STAT3, SOX2

Caption: The roles of LncRNAs in the malignant transformation of breast CSCs. LncRNA HOTAIR affect the EMT phenomenon of breast cancer through HoxD10/miRNA-7/SETDB1/STAT3 pathway. At the same time, the secreted TGFβ could affect the expression of LncRNA HOTAIR. LncRNA 00617 and LncRNA SOX2OT contribute to EMT of breast cancer trough modulate SOX2. LncRNA ROR also could regulate the EMT of breast cancer
